Pkm
Organism: Mus musculus
Protein name: Pyruvate kinase PKM

Receptors in cell-cell communication lists:
- Cd44 (CD44 antigen): listed by Cain 2020, LIANA mouse consensus, Skelly 2018
- A2APM2: listed by OmniPath ligrecextra; PMID 32196115